Organism: Homo sapiens
EC: 3.1.4.39, 3.1.4.4
Location: Secreted
General function: Involved in catalytic activity
Specific function: Hydrolyzes lysophospholipids to produce lysophosphatidic acid (LPA) in extracellular fluids. Major substrate is lysophosphatidylcholine. Also can act on sphingosylphosphphorylcholine producing sphingosine-1-phosphate, a modulator of cell motility. Can hydrolyze, in vitro, bis-pNPP, to some extent pNP-TMP, and barely ATP. Involved in several motility-related processes such as angiogenesis and neurite outgrowth. Acts as an angiogenic factor by stimulating migration of smooth muscle cells and microtubule formation. Stimulates migration of melanoma cells, probably via a pertussis toxin-sensitive G protein. May have a role in induction of parturition. Possible involvement in cell proliferation and adipose tissue development. Tumor cell motility-stimulating factor.
Domains: Endonuclease_NS (PF01223), Phosphodiest (PF01663), Somatomedin_B (PF01033)

## Reactions
1-alkyl-sn-glycero-3-phosphoethanolamine + Water = 1-alkyl-sn-glycerol 3-phosphate + Ethanolamine (experimental data)
1-(1-Alkenyl)-sn-glycero-3-phosphoethanolamine + Water = 1-(1-Alkenyl)-sn-glycero-3-phosphate + Ethanolamine (experimental data; R07388)

## Pathways
Ether lipid metabolism (map00565)

## Associated metabolites
Cobalt; Ethanolamine; Water; LysoPA(P-16:0/0:0); LysoPA(0:0/16:0); LysoPA(0:0/18:0); LysoPA(0:0/18:1(9Z)); LysoPA(0:0/18:2(9Z,12Z)); LysoPA(16:0/0:0); LysoPA(18:0/0:0); LysoPA(18:1(9Z)/0:0); LysoPA(18:2(9Z,12Z)/0:0); LysoPE(0:0/14:0); LysoPE(0:0/14:1(9Z)); LysoPE(0:0/15:0); LysoPE(0:0/16:0); LysoPE(0:0/16:1(9Z)); LysoPE(0:0/18:0); LysoPE(0:0/18:1(11Z)); LysoPE(0:0/18:1(9Z)); LysoPE(0:0/18:2(9Z,12Z)); LysoPE(0:0/18:3(6Z,9Z,12Z)); LysoPE(0:0/18:3(9Z,12Z,15Z)); LysoPE(0:0/18:4(6Z,9Z,12Z,15Z)); LysoPE(0:0/20:0); LysoPE(0:0/20:1(11Z)); LysoPE(0:0/20:2(11Z,14Z)); LysoPE(0:0/20:3(11Z,14Z,17Z)); LysoPE(0:0/20:3(5Z,8Z,11Z)); LysoPE(0:0/20:3(8Z,11Z,14Z)); LysoPE(0:0/20:4(5Z,8Z,11Z,14Z)); LysoPE(0:0/20:4(8Z,11Z,14Z,17Z)); LysoPE(0:0/20:5(5Z,8Z,11Z,14Z,17Z)); LysoPE(0:0/22:0); LysoPE(0:0/22:1(13Z)); LysoPE(0:0/22:2(13Z,16Z)); LysoPE(0:0/22:4(7Z,10Z,13Z,16Z)); LysoPE(0:0/22:5(4Z,7Z,10Z,13Z,16Z)); LysoPE(0:0/22:5(7Z,10Z,13Z,16Z,19Z)); LysoPE(0:0/22:6(4Z,7Z,10Z,13Z,16Z,19Z)); LysoPE(0:0/24:0); LysoPE(0:0/24:1(15Z)); LysoPE(0:0/24:6(6Z,9Z,12Z,15Z,18Z,21Z)); LysoPE(14:0/0:0); LysoPE(14:1(9Z)/0:0); LysoPE(15:0/0:0); LysoPE(16:0/0:0); LysoPE(16:1(9Z)/0:0); LysoPE(18:0/0:0); LysoPE(18:1(11Z)/0:0); LysoPE(18:1(9Z)/0:0); LysoPE(18:2(9Z,12Z)/0:0); LysoPE(18:3(6Z,9Z,12Z)/0:0); LysoPE(18:3(9Z,12Z,15Z)/0:0); LysoPE(18:4(6Z,9Z,12Z,15Z)/0:0); LysoPE(20:0/0:0); LysoPE(20:1(11Z)/0:0); LysoPE(20:2(11Z,14Z)/0:0); LysoPE(20:3(11Z,14Z,17Z)/0:0); LysoPE(20:3(5Z,8Z,11Z)/0:0); LysoPE(20:3(8Z,11Z,14Z)/0:0); LysoPE(20:4(5Z,8Z,11Z,14Z)/0:0); LysoPE(20:4(8Z,11Z,14Z,17Z)/0:0); LysoPE(20:5(5Z,8Z,11Z,14Z,17Z)/0:0); LysoPE(22:0/0:0); LysoPE(22:1(13Z)/0:0); LysoPE(22:2(13Z,16Z)/0:0); LysoPE(22:4(7Z,10Z,13Z,16Z)/0:0); LysoPE(22:5(4Z,7Z,10Z,13Z,16Z)/0:0); LysoPE(22:5(7Z,10Z,13Z,16Z,19Z)/0:0); LysoPE(22:6(4Z,7Z,10Z,13Z,16Z,19Z)/0:0); LysoPE(24:0/0:0); LysoPE(24:1(15Z)/0:0); LysoPE(24:6(6Z,9Z,12Z,15Z,18Z,21Z)/0:0); LysoPA(O-18:0/0:0); 1-O-Hexadecyl-sn-glycero-3-phosphocholine; 1,2-Didecanoyl-sn-glycero-3-phosphocholine; Lysophosphatidylcholine; sphingosylphosphorylcholine

## Gene Ontology
Biological process: phosphatidylcholine catabolic process; immune response; regulation of cell migration; cellular component movement; chemotaxis; G-protein coupled receptor signaling pathway
Cellular component: extracellular space; integral to plasma membrane
Function: cation binding; hydrolase activity; nucleic acid binding; signal transducer activity; molecular transducer activity; pattern binding; polysaccharide binding; receptor activity; transmembrane receptor activity; scavenger receptor activity; catalytic activity; binding; metal ion binding; ion binding
Molecular function: polysaccharide binding; transcription factor binding; nucleotide diphosphatase activity; phosphodiesterase I activity; scavenger receptor activity; alkylglycerophosphoethanolamine phosphodiesterase activity; lysophospholipase activity; nucleic acid binding; calcium ion binding; zinc ion binding
Process: metabolic process; immune system process; immune response

## References
PMID 15489334, PMID 16421571, PMID 7982964, PMID 8586446, PMID 8579579, PMID 15769751, PMID 18175805, PMID 12176993, PMID 1733949, PMID 11559573, PMID 15700135

Protein: Ectonucleotide pyrophosphatase/phosphodiesterase family member 2 (gene ENPP2, UniProt Q13822, HMDBP00167, locus 8q24.1); also called Autotaxin, E-NPP 2, Extracellular lysophospholipase D, LysoPLD